an N(4)-{alpha-Neu5Ac-(2->6)-beta-D-Gal-(1->4)-beta-D-GlcNAc-(1->2)-alpha-D-Man-(1->3)-[alpha-Neu5Ac-(2->3)-6-O-sulfo-beta-D-Gal-(1->4)-6-O-sulfo-beta-D-GlcNAc-(1->3)-beta-D-Gal-(1->4)-beta-D-GlcNAc-(1->3)-beta-D-Gal-(1->4)-beta-D-GlcNAc-(1->2)-alpha-D-Man-(1->6)]-beta-D-Man-(1->4)-beta-D-GlcNAc-(1->4)-beta-D-GlcNAc}-L-asparaginyl-[protein] + 3'-phosphoadenylyl sulfate = an N(4)-{alpha-Neu5Ac-(2->6)-beta-D-Gal-(1->4)-beta-D-GlcNAc-(1->2)-alpha-D-Man-(1->3)-[alpha-Neu5Ac-(2->3)-6-O-sulfo-beta-D-Gal-(1->4)-6-O-sulfo-beta-D-GlcNAc-(1->3)-6-O-sulfo-beta-D-Gal-(1->4)-beta-D-GlcNAc-(1->3)-beta-D-Gal-(1->4)-beta-D-GlcNAc-(1->2)-alpha-D-Man-(1->6)]-beta-D-Man-(1->4)-beta-D-GlcNAc-(1->4)-beta-D-GlcNAc}-L-asparaginyl-[protein] + adenosine 3',5'-bisphosphate + H(+)
Rhea reaction RHEA:83087

Left side:
- an N(4)-{alpha-Neu5Ac-(2->6)-beta-D-Gal-(1->4)-beta-D-GlcNAc-(1->2)-alpha-D-Man-(1->3)-[alpha-Neu5Ac-(2->3)-6-O-sulfo-beta-D-Gal-(1->4)-6-O-sulfo-beta-D-GlcNAc-(1->3)-beta-D-Gal-(1->4)-beta-D-GlcNAc-(1->3)-beta-D-Gal-(1->4)-beta-D-GlcNAc-(1->2)-alpha-D-Man-(1->6)]-beta-D-Man-(1->4)-beta-D-GlcNAc-(1->4)-beta-D-GlcNAc}-L-asparaginyl-[protein]: GENERIC:20035; reactive part an N(4)-{alpha-Neu5Ac-(2->6)-beta-D-Gal-(1->4)-beta-D-GlcNAc-(1->2)-alpha-D-Man-(1->3)-[alpha-Neu5Ac-(2->3)-6-O-sulfo-beta-D-Gal-(1->4)-6-O-sulfo-beta-D-GlcNAc-(1->3)-beta-D-Gal-(1->4)-beta-D-GlcNAc-(1->3)-beta-D-Gal-(1->4)-beta-D-GlcNAc-(1->2)-alpha-D-Man-(1->6)]-beta-D-Man-(1->4)-beta-D-GlcNAc-(1->4)-beta-D-GlcNAc}-L-Asn residue (CHEBI:232692)
- 3'-phosphoadenylyl sulfate [3'-phosphonato-5'-adenylyl sulfate(4−)]: CHEBI:58339; formula C10H11N5O13P2S, charge -4; SMILES Nc1ncnc2c1ncn2[C@@H]1O[C@H](COP(=O)([O-])OS(=O)(=O)[O-])[C@@H](OP(=O)([O-])[O-])[C@H]1O
Right side:
- an N(4)-{alpha-Neu5Ac-(2->6)-beta-D-Gal-(1->4)-beta-D-GlcNAc-(1->2)-alpha-D-Man-(1->3)-[alpha-Neu5Ac-(2->3)-6-O-sulfo-beta-D-Gal-(1->4)-6-O-sulfo-beta-D-GlcNAc-(1->3)-6-O-sulfo-beta-D-Gal-(1->4)-beta-D-GlcNAc-(1->3)-beta-D-Gal-(1->4)-beta-D-GlcNAc-(1->2)-alpha-D-Man-(1->6)]-beta-D-Man-(1->4)-beta-D-GlcNAc-(1->4)-beta-D-GlcNAc}-L-asparaginyl-[protein]: GENERIC:20047; reactive part an N(4)-{alpha-Neu5Ac-(2->6)-beta-D-Gal-(1->4)-beta-D-GlcNAc-(1->2)-alpha-D-Man-(1->3)-[alpha-Neu5Ac-(2->3)-6-O-sulfo-beta-D-Gal-(1->4)-6-O-sulfo-beta-D-GlcNAc-(1->3)-6-O-sulfo-beta-D-Gal-(1->4)-beta-D-GlcNAc-(1->3)-beta-D-Gal-(1->4)-beta-D-GlcNAc-(1->2)-alpha-D-Man-(1->6)]-beta-D-Man-(1->4)-beta-D-GlcNAc-(1->4)-beta-D-GlcNAc}-L-Asn residue (CHEBI:232693)
- adenosine 3',5'-bisphosphate [adenosine 3',5'-bismonophosphate(4−)]: CHEBI:58343; formula C10H11N5O10P2, charge -4; SMILES Nc1ncnc2c1ncn2[C@@H]1O[C@H](COP(=O)([O-])[O-])[C@@H](OP(=O)([O-])[O-])[C@H]1O
- H(+) [hydron]: CHEBI:15378; formula H, charge 1; SMILES [H+]
Reaction SMILES (left to right): *N[C@@H](CC(=O)N[C@@H]1O[C@H](CO)[C@@H](O[C@@H]2O[C@H](CO)[C@@H](O[C@@H]3O[C@H](CO[C@H]4O[C@H](CO)[C@@H](O)[C@H](O)[C@@H]4O[C@@H]4O[C@H](CO)[C@@H](O[C@@H]5O[C@H](CO)[C@H](O)[C@H](O[C@@H]6O[C@H](CO)[C@@H](O[C@@H]7O[C@H](CO)[C@H](O)[C@H](O[C@@H]8O[C@H](COS(=O)(=O)[O-])[C@@H](O[C@@H]9O[C@H](COS(=O)(=O)[O-])[C@H](O)[C@H](O[C@]%10(C(=O)[O-])C[C@H](O)[C@@H](NC(C)=O)[C@]([H])([C@H](O)[C@H](O)CO)O%10)[C@H]9O)[C@H](O)[C@H]8NC(C)=O)[C@H]7O)[C@H](O)[C@H]6NC(C)=O)[C@H]5O)[C@H](O)[C@H]4NC(C)=O)[C@@H](O)[C@H](O[C@H]4O[C@H](CO)[C@@H](O)[C@H](O)[C@@H]4O[C@@H]4O[C@H](CO)[C@@H](O[C@@H]5O[C@H](CO[C@]6(C(=O)[O-])C[C@H](O)[C@@H](NC(C)=O)[C@]([H])([C@H](O)[C@H](O)CO)O6)[C@H](O)[C@H](O)[C@H]5O)[C@H](O)[C@H]4NC(C)=O)[C@@H]3O)[C@H](O)[C@H]2NC(C)=O)[C@H](O)[C@H]1NC(C)=O)C(*)=O.NC1=NC=NC2=C1N=CN2[C@@H]1O[C@H](COP(=O)([O-])OS(=O)(=O)[O-])[C@@H](OP(=O)([O-])[O-])[C@H]1O>>*N[C@@H](CC(=O)N[C@@H]1O[C@H](CO)[C@@H](O[C@@H]2O[C@H](CO)[C@@H](O[C@@H]3O[C@H](CO[C@H]4O[C@H](CO)[C@@H](O)[C@H](O)[C@@H]4O[C@@H]4O[C@H](CO)[C@@H](O[C@@H]5O[C@H](CO)[C@H](O)[C@H](O[C@@H]6O[C@H](CO)[C@@H](O[C@@H]7O[C@H](COS(=O)(=O)[O-])[C@H](O)[C@H](O[C@@H]8O[C@H](COS(=O)(=O)[O-])[C@@H](O[C@@H]9O[C@H](COS(=O)(=O)[O-])[C@H](O)[C@H](O[C@]%10(C(=O)[O-])C[C@H](O)[C@@H](NC(C)=O)[C@]([H])([C@H](O)[C@H](O)CO)O%10)[C@H]9O)[C@H](O)[C@H]8NC(C)=O)[C@H]7O)[C@H](O)[C@H]6NC(C)=O)[C@H]5O)[C@H](O)[C@H]4NC(C)=O)[C@@H](O)[C@H](O[C@H]4O[C@H](CO)[C@@H](O)[C@H](O)[C@@H]4O[C@@H]4O[C@H](CO)[C@@H](O[C@@H]5O[C@H](CO[C@]6(C(=O)[O-])C[C@H](O)[C@@H](NC(C)=O)[C@]([H])([C@H](O)[C@H](O)CO)O6)[C@H](O)[C@H](O)[C@H]5O)[C@H](O)[C@H]4NC(C)=O)[C@@H]3O)[C@H](O)[C@H]2NC(C)=O)[C@H](O)[C@H]1NC(C)=O)C(*)=O.NC1=NC=NC2=C1N=CN2[C@@H]1O[C@H](COP(=O)([O-])[O-])[C@@H](OP(=O)([O-])[O-])[C@H]1O.[H+]
Status: approved, chemically balanced.
Specific form of: an alpha-Neu5Ac-(2->3)-6-O-sulfo-beta-D-Gal-(1->4)-6-O-sulfo-beta-D-GlcNAc-(1->3)-beta-D-Gal-(1->4)-beta-D-GlcNAc-(1->3)-beta-D-Gal-(1->4)-beta-D-GlcNAc derivative + 3'-phosphoadenylyl sulfate = an alpha-Neu5Ac-(2->3)-6-O-sulfo-beta-D-Gal-(1->4)-6-O-sulfo-beta-D-GlcNAc-(1->3)-6-O-sulfo-beta-D-Gal-(1->4)-beta-D-GlcNAc-(1->3)-beta-D-Gal-(1->4)-beta-D-GlcNAc derivative + adenosine 3',5'-bisphosphate + H(+) (RHEA:83175)

Literature: PMID:38034954
